PAWR (pro-apoptotic WT1 regulator)
Homo sapiens, TRRUST v2

Content: regulatory links found by sentence-based text mining and checked by hand

Activated targets (1):
- CCN3 (cellular communication network factor 3): PMID 11502835

Repressed targets (1):
- BCL2 (BCL2 apoptosis regulator): PMID 11912153, 9989812
